Leigh Syndrome due to Mitochondrial Complex IV Deficiency
Organism: Homo sapiens
Source: DisGeNet, disease

Members (15):
- COX15, MT-ATP6, MT-ND3, MT-ND5, NARS2, NDUFA10, NDUFA9, NDUFAF5, NDUFS4, NDUFS8, NDUFV1, POLG, SCO2, SDHA, SURF1